Ansatrienin A
KEGG compound C12098

Properties:
Formula: C36H48N2O8
Exact mass: 636.3411
Mol weight: 636.77

Cross-references:
CAS: 80111-47-3
PubChem: 14245
ChEBI: 29516
KNApSAcK: C00000339
J-GLOBAL: J261.788I
